MNXR153557: Fe(III) hydroxamate Fe-loading reaction (spontaneaous)

Reaction: iron(III) hydroxamate = Fe(3+) + Fe(III)hydoxamate, unloaded
Not balanced or not checked.
Compounds:
- iron(III) hydroxamate (MNXM1104625; chebi:28163), C3H3FeN3O6*3, charge 0, SMILES [*]C1NO[Fe]23(ONC([*])=O->2)(ONC([*])=O->3)<-O=1
- Fe(3+) (MNXM1370984; chebi:29034), Fe, charge 3, SMILES [Fe+3]
- Fe(III)hydoxamate, unloaded (MNXM90823; biggM:fe3hox_un), C9H23N3O6, charge 0, SMILES CCC(O)NOOC(CC)NOOC(CC)NO

The same reaction in each source database:
- ModelSEED rxn08484 (Fe(III) hydroxamate Fe-loading reaction (spontaneaous); FE3HOXexs): Fe+3 + Fe(III)hydoxamate, unloaded = Fe(III)hydroxamate
